tetramethylthiuram monosulfide
Mus musculus, Comparative Toxicogenomics Database, MeSH C034033

Effects on cell and tissue processes:
- tetramethylthiuram monosulfide results in decreased smoothened signaling pathway, in 3T3 Cells (PMID 31652400)
